Simulated Microgravity on Human Umbilical Vein Endothelial Cell Angiogenesis and Role of the PI3K-Akt-eNOS Signal Pathway
Effects of Simulated Microgravity on Human Umbilical Vein Endothelial Cell Angiogenesis and Role of the PI3K-Akt-eNOS Signal Pathway. Fei Shi, et al. PLoS One. 2012;7(7):e40365. PMC3396652, F9

. Role of PI3K-Akt-eNOS signaling cascade in simulated microgravity induced angiogenesis in HUVEC-C.

Candidate Homo sapiens genes, from OCR of the figure and alias matching: AKT1, PIK3R6, AKT3, PIK3CD, AKT2, PIK3R4, PIK3R3, PIK3CB, NOS3, PIK3R5, PIK3CG, PIK3CA
